MNXR204237: reaction in the MetaNetX namespace

Reaction: PMF (MNXM01) [side 1] + beta-D-arabinopyranose (MNXM1369504) [side 1] = PMF (MNXM01) [side 2] + beta-D-arabinopyranose (MNXM1369504) [side 2]
Mass and charge balanced. Transport between compartments.

The same reaction in each source database:
- VMH ARABDt2pp: h [periplasm] + D-Arabinose [periplasm] => h [cytosol] + D-Arabinose [cytosol]
